Increased Ang II type 1 receptor (AT1R) leads to Increase, Reactive oxygen species
Key event relationship 2323, AOP-Wiki
Upstream event: Increased Ang II type 1 receptor (AT1R)
Downstream event: Increase, Reactive oxygen species

Part of:
- Inhibition of Angiotensin-converting enzyme 2 leading to liver fibrosis (AOP 383)
- Hyperactivation of ACE/Ang-II/AT1R axis leading to chronic kidney disease (AOP 384)